A biochemical reaction

## Equation
1-O-Vanilloyl-beta-D-glucose + Cyanidin 3-O-glucoside <=> Vanillate + Cyanidin 3,7-di-O-beta-D-glucoside

## Compounds
Vanillate (C06672, C8H8O4)
Cyanidin 3-O-glucoside (C08604, C21H21O11)
Cyanidin 3,7-di-O-beta-D-glucoside (C20469, C27H31O16)
1-O-Vanilloyl-beta-D-glucose (C20470, C14H18O9)

## Substrate-product pairs
Cyanidin 3-O-glucoside / Cyanidin 3,7-di-O-beta-D-glucoside (RC00171)
Vanillate / 1-O-Vanilloyl-beta-D-glucose (RC00523)

## Pathways
Anthocyanin biosynthesis (map00942)

This reaction is 1-O-vanilloyl-beta-D-glucose:cyanidin-3-O-beta-D-glucoside 7-O-beta-D-glucosyltransferase.
KEGG reaction R10259

## Enzymes
cyanidin 3-O-glucoside 7-O-glucosyltransferase (acyl-glucose) (EC 2.4.1.300)

## Orthologs
cyanidin 3-O-glucoside 7-O-glucosyltransferase (acyl-glucose) (AA7GT, K17192)

## Cross-references
RHEA: 35434
